A KEGG ortholog group

Reactions catalysed
(Indol-3-yl)acetamide <=> 3-Indoleacetonitrile + H2O (R04020)
Acrylamide <=> Acrylonitrile + H2O (R05379)
Benzonitrile + H2O <=> Benzamide (R05596)
Bromoxynil + H2O <=> 3,5-Dibromo-4-hydroxybenzamide (R07780)
Phenylacetonitrile + H2O <=> 2-Phenylacetamide (R07854)

Pathways
Fluorobenzoate degradation (map00364)
Tryptophan metabolism (map00380)
Aminobenzoate degradation (map00627)
Styrene degradation (map00643)
Metabolic pathways (map01100)
Microbial metabolism in diverse environments (map01120)

Functional classification
Enzymes > 4. Lyases > 4.2  Carbon-oxygen lyases > 4.2.1  Hydro-lyases > 4.2.1.84  nitrile hydratase

Name of this ortholog: nitrile hydratase subunit beta
KEGG ortholog K20807
Symbol: nthB
EC: 4.2.1.84

Cross-references
GO: 0018822

References
Ikehata O et al. Primary structure of nitrile hydratase deduced from the nucleotide sequence of a Rhodococcus species and its expression in Escherichia coli. Eur J Biochem 181:563-70 (1989) PMID:2659343
